MNXR97858: Enoyl-[acyl-carrier-protein] reductase (NADPH) (n-C16:1)

Reaction: Trans-3-cis-9-palmitoleoyl-[acyl-carrier protein] (MNXM5961) + NADPH (MNXM738702) = NADP(+) (MNXM5) + Cis-hexadec-9-enoyl-[acyl-carrier protein] (n-C16:1) (MNXM89949)
Not balanced or not checked.
EC numbers: 1.3.1.10 (enoyl-[acyl-carrier-protein] reductase (NADPH, Si-specific))

The same reaction in each source database:
- BiGG EAR161y (Enoyl-[acyl-carrier-protein] reductase (NADPH) (n-C16:1)): Cis-hexadec-9-enoyl-[acyl-carrier protein] (n-C16:1) + Nicotinamide adenine dinucleotide phosphate = H+ + Nicotinamide adenine dinucleotide phosphate - reduced + Trans-3-cis-9-palmitoleoyl-[acyl-carrier protein]
